acridone alkaloid biosynthesis

Organisms with evidence: Escherichia coli str. K-12 substr. MG1655, Ruta graveolens, Pseudomonas aeruginosa PAO1, Saccharolobus solfataricus, Thermotoga maritima, Avena strigosa
Source: MetaCyc

Reaction steps:
1. chorismate + L-glutamine => H+ + anthranilate + L-glutamate + pyruvate (EC 4.1.3.27; ANTHRANSYN-RXN)
   enzyme: anthranilate synthase [Escherichia coli], encoded by trpE (b1264) + trpD (b1263); cofactors: Mg2+; inhibited by L-tryptophan (noncompetitive), L-tryptophan (competitive), 7-methyl-L-tryptophan (competitive); located in cytosol
   enzyme: anthranilate synthase [Ruta graveolens], encoded by AANTSYNB (Q41156)
   enzyme: anthranilate synthase [Pseudomonas aeruginosa], encoded by phnB (PA1002) + phnA (PA1001), trpG (PA0649) + trpE (PA0609)
   enzyme: anthranilate synthase [Sulfolobus solfataricus], encoded by trpE (SSO0893) + trpG (SSO0894); inhibited by L-tryptophan (competitive)
   enzyme: anthranilate synthase [Thermotoga maritima], encoded by trpE (TM_0142) + trpGD (TM_0141)
2. S-adenosyl-L-methionine + anthranilate => H+ + S-adenosyl-L-homocysteine + N-methylanthranilate (EC 2.1.1.111; ANTHRANILATE-N-METHYLTRANSFERASE-RXN)
   enzyme: anthranilate N-methyltransferase [Avena strigosa], encoded by SAD9 (M4HXR6); located in cytosol
   enzyme: anthranilate N-methyltransferase [Ruta graveolens], encoded by ANMT (A9X7L0)
3. N-methylanthranilate + ATP + coenzyme A => N-methylanthraniloyl-CoA + AMP + diphosphate (EC 6.2.1.-; RXN-9504)
   no enzyme is linked to this step in the database
4. N-methylanthraniloyl-CoA + 3 malonyl-CoA => 3 CO2 + 1,3-dihydroxy-N-methylacridone + 4 coenzyme A (EC 2.3.1.159; 2.3.1.159-RXN)
   enzyme: acridone synthase [Ruta graveolens], encoded by ACS2 (Q9FSC0)

Genes (10): trpE, trpD, AANTSYNB, phnB, phnA, trpG, trpGD, SAD9, ANMT, ACS2

Identifier: PWY-5958
Pathway class: Alkaloid Biosynthesis
Expected taxonomic range: Piperaceae; Rutaceae
Expected taxonomic range: Ruta; Ruta graveolens
